Biosynthetic pathway of terpenoids via mevalonic acid [51]
Newly isolated terpenoids (covering 2019–2024) from Aspergillus species and their potential for the discovery of novel antimicrobials. Olusesan Ojo, et al. Nat Prod Bioprospect. 2025 Dec;15(1). PMC11914449, F2

Biosynthetic pathway of terpenoids via mevalonic acid [51]. AACT acetoactl-CoA thiolase, HMGS hydroxymethylglutaryl-CoA synthase, HMGR hydroxymethylglutaryl-CoA reductase, OPP diphosphate moieties, IPP isopentenyl pyrophosphate, DMAPP dimethylallyl pyrophosphate, GPP geranyl diphosphate, FPP farnesyl diphosphate, GGPP geranyl–geranyl-diphosphate

Possible Homo sapiens genes, matched automatically to the figure's text: SERPINA3, GNAS, PLAC8, MSX2, CNOT11
